Organism: Homo sapiens

Transport:
Arsenate: Extracellular Space <=> Cytoplasm (Diffusion); transporter in Cell Membrane

Function:
Forms a channel for water and glycerol.

Enzyme or complex: Aquaporin-7 (AQP7, UniProt O14520)